Pathway: siroheme biosynthesis
Organism: Blochmanniella pennsylvanica (strain BPEN)

Class: Porphyrin-containing compound metabolism

Sub-pathway: precorrin-2 from uroporphyrinogen III
Step 1 of 1: Siroheme synthase, gene cysG (BPEN_166), UniProt Q493N1, EC 2.1.1.107, 1.3.1.76, 4.99.1.4
  uroporphyrinogen III + 2 S-adenosyl-L-methionine = precorrin-2 + 2 S-adenosyl-L-homocysteine + H(+) [RHEA:32459]
  precorrin-2 + NAD(+) = sirohydrochlorin + NADH + 2 H(+) [RHEA:15613]
  siroheme + 2 H(+) = sirohydrochlorin + Fe(2+) [RHEA:24360]
  Function: Multifunctional enzyme that catalyzes the SAM-dependent methylations of uroporphyrinogen III at position C-2 and C-7 to form precorrin-2 via precorrin-1. Then it catalyzes the NAD-dependent ring dehydrogenation of precorrin-2 to yield sirohydrochlorin. Finally, it catalyzes the ferrochelation of sirohydrochlorin to yield siroheme.
  Evidence for the pathway: by sequence model

Sub-pathway: sirohydrochlorin from precorrin-2
Step 1 of 1: Siroheme synthase, gene cysG (BPEN_166), UniProt Q493N1, EC 2.1.1.107, 1.3.1.76, 4.99.1.4
  uroporphyrinogen III + 2 S-adenosyl-L-methionine = precorrin-2 + 2 S-adenosyl-L-homocysteine + H(+) [RHEA:32459]
  precorrin-2 + NAD(+) = sirohydrochlorin + NADH + 2 H(+) [RHEA:15613]
  siroheme + 2 H(+) = sirohydrochlorin + Fe(2+) [RHEA:24360]
  Evidence for the pathway: by sequence model

Sub-pathway: siroheme from sirohydrochlorin
Step 1 of 1: Siroheme synthase, gene cysG (BPEN_166), UniProt Q493N1, EC 2.1.1.107, 1.3.1.76, 4.99.1.4
  uroporphyrinogen III + 2 S-adenosyl-L-methionine = precorrin-2 + 2 S-adenosyl-L-homocysteine + H(+) [RHEA:32459]
  precorrin-2 + NAD(+) = sirohydrochlorin + NADH + 2 H(+) [RHEA:15613]
  siroheme + 2 H(+) = sirohydrochlorin + Fe(2+) [RHEA:24360]
  Evidence for the pathway: by sequence model
